Heparin Action Pathway (SMP0123108, PW124453)

Organism: Homo sapiens
Category: Metabolite Pathway / Drug Action

Summary
Heparin is a naturally occurring anticoagulant that has a weight ranging from 3000 to 30 000 Da. It acts by binding antithrombin III that goes on to inactivate factor Xa. Heparin is mainly used for the treatment of venous thrombosis and prevention of thrombosis and embolism following a post-op of cardiac surgery. It accelerates the neutralization of coagulation factors by antithrombin, inhibiting further clotting from occurring as well as any progression of current clots from forming. It is administered intravenously or subcutaneous injection as heparin cannot be taken orally due to the gastrointestinal tract being unable to absorb it. Heparin is eliminated mainly through filtration by the kidneys and a small percentage eliminated through the urine. It possesses a half-life of 1.5 hours and has a clearance rate of 0.43ml/kg/min. Some side effects include heparin-induced-thrombocytopenia caused by a loss in platelet count and the chance of a clot becoming dislodged and obstructing a blood vessel. Overdose of heparin can result in excessive bleeding, while some correlation has been made with therapeutic doses of heparin and osteoporosis. Osteoporosis induced by heparin is seen to be reversible once the heparin use has been discontinued.

Proteins
Antithrombin-III (SERPINC1, P01008); Coagulation factor X (F10, P00742); Prothrombin (F2, P00734); Fibrinogen alpha chain (FGA, P02671); Fibrinogen beta chain (FGB, P02675); Fibrinogen gamma chain (FGG, P02679)

Compounds and other labels in the diagram
Calcium; Heparin; Inhibition

References
PMID 10549711, PMID 2331699, PMID 8352752, PMID 6688357, PMID 2990550, PMID 14702039, PMID 6298709, PMID 6572945, PMID 8476848, PMID 1902434, PMID 3768336, PMID 15489334